Simplified MAPK signaling pathways
The Mitogen-Activated Protein Kinase (MAPK) Pathway: Role in Immune Evasion by Trypanosomatids. Mercedes Soares-Silva, et al. Front Microbiol. 2016;7:183. PMC4764696, FIGURE 1

Simplified MAPK signaling pathways. (A) ERK1/2 pathway. (B) p38 α, β, δ, and γ pathways. (C) JNK 1, 2, and 3 pathways. See text for details.
